Design, Microwave-Assisted Synthesis and In Silico Prediction Study of Novel Isoxazole Linked Pyranopyrimidinone Conjugates as New Targets for Searching Potential Anti-SARS-CoV-2 Agents
Design, Microwave-Assisted Synthesis and In Silico Prediction Study of Novel Isoxazole Linked Pyranopyrimidinone Conjugates as New Targets for Searching Potential Anti-SARS-CoV-2 Agents. Faisal K. Algethami, et al. Molecules. 2021 Oct;26(20):6103. PMC8537412, S2

Synthetic pathway to compounds 2a–c and 3a–c.
